Pathway figure: Biosynthesis of oxylipins via the lipoxygenase (LOX) pathway
Paper: Oxylipins in Atherosclerosis: Their Role in Inflammation, Diagnosis, and Therapeutic Perspectives. Dmitry V. Chistyakov, et al. Int J Mol Sci. 2025 Nov;26(21). PMC12607556, F3
Candidate Homo sapiens genes, from OCR of the figure and alias matching: ADA, LTA4H, LTC4S, LTB, TRPV1, TRPA1

Caption: Biosynthesis of oxylipins via the lipoxygenase (LOX) pathway. The ovals show the main enzymes of oxylipin biosynthesis, and the precursor acids are indicated in brackets. Abbreviations: Metabolites: MaRs—maresins, HXs—hepoxilins, LTs—leukotrienes, LXs—lipoxins, HODEs—hydroxyoctadecadienoic acids, HDoHEs—hydroxydocosahexaenoic acids, HOTrE—hydroxyoctadecatrienoic acids, HETE—hydroxyeicosatetraenoic acids, HEPE—hydroxyeicosapentaenoic acids; Proteins: LOXs—lipoxygenases; Receptors: LTC4S—Leukotriene C4 synthase, LTA4H—Leukotriene-A4 hydrolase, TRPV1 and TRPA1—TRP channels, ALX—lipoxin receptor, CYSLTs—Cysteinyl-leukotriene receptors, BLTs—leukotriene B4 receptors
